Enzyme: alpha-L-rhamnosidase
EC 3.2.1.40
Class: Hydrolases > Glycosylases > Glycosidases, i.e. enzymes that hydrolyse O- and S-glycosyl compounds
Systematic name: alpha-L-rhamnoside rhamnohydrolase
Also called: alpha-L-rhamnosidase T; alpha-L-rhamnosidase N

[Reaction]
- Hydrolysis of terminal non-reducing alpha-L-rhamnose residues in alpha-L-rhamnosides

[Reactions in KEGG]
- Quercitrin + H2O <=> L-Rhamnose + Quercetin (R02436)
- Rutin + H2O <=> Isoquercitrin + beta-L-Rhamnose (R13063)
- Naringin + H2O <=> Naringenin 7-O-beta-D-glucoside + beta-L-Rhamnose (R13064)

[Pathways]
- Degradation of flavonoids (map00946)
- Metabolic pathways (map01100)

[Comment]
- The enzyme, found in animal tissues, plants, yeasts, fungi and bacteria, utilizes an inverting mechanism of hydrolysis, releasing beta-L-rhamnose. Substrates include naringin, rutin, quercitrin, hesperidin, dioscin, terpenyl glycosides and many other natural glycosides containing terminal alpha-L-rhamnose.

[Orthologs]
- alpha-L-rhamnosidase (ramA, K05989)

[History]
- EC 3.2.1.40 created 1972

[References]
- Rosenfeld EL and Wiederschein GY. The metabolism of L-rhamnose in animal tissues. Bull Soc Chim Biol (Paris) 47:1433-40 (1965) PMID:5855461
- Kurosawa Y et al. -L-rhamnosidases of the liver of Turbo cornutus and Aspergillus niger. J Biochem 73:31-7 (1973) PMID:4632197
- Zverlov VV et al. The thermostable alpha-L-rhamnosidase RamA of Clostridium stercorarium: biochemical characterization and primary structure of a bacterial alpha-L-rhamnoside hydrolase, a new type of inverting glycoside hydrolase. Mol Microbiol 35:173-9 (2000) PMID:10632887
- Yanai T and Sato M. Purification and characterization of an alpha-L-rhamnosidase from Pichia angusta  X349. Biosci Biotechnol Biochem 64:2179-85 (2000) PMID:11129592
- Cui Z et al. Crystal structure of glycoside hydrolase family 78 alpha-L-Rhamnosidase from Bacillus sp. GL1. J Mol Biol 374:384-98 (2007) PMID:17936784
- Rabausch U et al. The metagenome-derived enzyme RhaB opens a new subclass of bacterial B type alpha-L-rhamnosidases. J Biotechnol 191:38-45 (2014) PMID:24815685
